MNXR103717: RE2677

Reaction: UDP (MNXM1102128) + D-galactosyl-N-acylsphingosine (MNXM162408) = UDP-alpha-D-galactose (MNXM1104754) + N-acylsphingosine (MNXM726199)
Not balanced or not checked.

The same reaction in each source database:
- BiGG RE2677C (RE2677): H+ + UDP C9H11N2O12P2 + D-galactosyl-N-acylsphingosine = UDPgalactose + N-acylsphingosine
- BiGG RE2677E (RE2677): H+ + UDP C9H11N2O12P2 + D-galactosyl-N-acylsphingosine = UDPgalactose + N-acylsphingosine
- BiGG RE2677G (RE2677): H+ + UDP C9H11N2O12P2 + D-galactosyl-N-acylsphingosine = UDPgalactose + N-acylsphingosine
- BiGG RE2677N (RE2677): H+ + UDP C9H11N2O12P2 + D-galactosyl-N-acylsphingosine = N-acylsphingosine + UDPgalactose
- BiGG RE2677R (RE2677): H+ + UDP C9H11N2O12P2 + D-galactosyl-N-acylsphingosine = N-acylsphingosine + UDPgalactose
